MNXR174975: ATP phosphohydrolase (polyamine-importing)

Reaction: H(+) [side 1] + ADP [side 1] + thermospermine [side 1] + phosphate [side 1] = ATP [side 1] + thermospermine [side 2] + H2O [side 1]
Mass and charge balanced. Transport between compartments.
EC numbers: 3.6.3.31 (Transferred entry: 7.6.2.11)

The same reaction in each source database:
- ModelSEED rxn18666 (ATP phosphohydrolase (polyamine-importing); 3.6.3.31-RXN.ce.metaexp.CPD-11647_CPD-11647; polyamine-transporting ATPase): H2O [inside] + ATP [inside] + Thermospermine [outside] = ADP [inside] + Phosphate [inside] + H+ [inside] + Thermospermine [inside]
